Reaction: diphosphate (MNXM11) + (1S,5S)-alpha-pinene (MNXM1364659) = (2E)-geranyl phosphate (MNXM731876)
Not balanced or not checked.
Compounds:
- diphosphate (MNXM11; chebi:33019), HO7P2, charge -3, SMILES [H]OP(=O)([O-])OP(=O)([O-])[O-]
- (1S,5S)-alpha-pinene (MNXM1364659; chebi:28660), C10H16, charge 0, SMILES CC1=CC[C@H]2C[C@@H]1C2(C)C
- (2E)-geranyl phosphate (MNXM731876; chebi:88107), C10H17O4P, charge -2, SMILES CC(C)=CCC/C(C)=C/COP(=O)([O-])[O-]

The same reaction in each source database:
- ModelSEED: (E)-geranyl phosphate = PPi + alpha-Pinene

Names: RXN-5106; reac_803

Source identifiers: ModelSEED rxn39098
MetaNetX MNXR182707
